KCNN3 (Homo sapiens): relations recorded in HumanCyc
The pairs below are inferred automatically from reactions and complexes. Any citations are for those, not for the pair itself.

KCNN3 catalyses a step that follows the step catalysed by SLC24A1.
KCNN3 catalyses a step that precedes the step catalysed by SLC24A1.
KCNN3 controls transport of the chemical potassium(1+) [PMID 9023774, 9230439, 9452476, 9831708, 10025409, 10219239 and 51 more].